Probable UDP-sugar transporter protein SLC35A5 (gene SLC35A5, UniProt A6QPI1, BMDBP02030)

Organism: Bos taurus
Type: enzyme
General function: Involved in nucleotide-sugar transmembrane transporter

Associated metabolites:
Sucrose